SLC35B2 (solute carrier family 35, member B2)
Signalling relations curated in SPIKE. Organism: Homo sapiens.

- Interacts with: MCTS1 (Y2H) [PMID 17145710, 17353931]